2-chloro-4'-methoxychalcone
Mus musculus, Comparative Toxicogenomics Database, MeSH C570406

Interactions in context:
- 2-chloro-4'-methoxychalcone inhibits the reaction [Glucose results in increased expression of IL12B mRNA] (PMID 21988173)
- 2-chloro-4'-methoxychalcone inhibits the reaction [Lipopolysaccharides results in increased expression of IL12B mRNA] (PMID 21988173)
- 2-chloro-4'-methoxychalcone inhibits the reaction [Glucose results in increased expression of IL1B mRNA] (PMID 21988173)
- 2-chloro-4'-methoxychalcone inhibits the reaction [Lipopolysaccharides results in increased expression of IL1B mRNA] (PMID 21988173)
- 2-chloro-4'-methoxychalcone inhibits the reaction [Glucose results in increased expression of IL6 mRNA] (PMID 21988173)
- 2-chloro-4'-methoxychalcone inhibits the reaction [Lipopolysaccharides results in increased expression of IL6 mRNA] (PMID 21988173)
- 2-chloro-4'-methoxychalcone inhibits the reaction [Lipopolysaccharides results in increased secretion of IL6 protein] (PMID 21988173)
- 2-chloro-4'-methoxychalcone inhibits the reaction [Lipopolysaccharides results in increased phosphorylation of MAPK1 protein] (PMID 21988173)
- 2-chloro-4'-methoxychalcone inhibits the reaction [Lipopolysaccharides results in increased phosphorylation of MAPK3 protein] (PMID 21988173)
- 2-chloro-4'-methoxychalcone inhibits the reaction [Lipopolysaccharides results in increased expression of PTGS2 mRNA] (PMID 21988173)
- 2-chloro-4'-methoxychalcone inhibits the reaction [Lipopolysaccharides affects the localization of RELA protein] (PMID 21988173)
- 2-chloro-4'-methoxychalcone inhibits the reaction [Glucose results in increased expression of TNF mRNA] (PMID 21988173)
- 2-chloro-4'-methoxychalcone inhibits the reaction [Lipopolysaccharides results in increased expression of TNF mRNA] (PMID 21988173)
- 2-chloro-4'-methoxychalcone inhibits the reaction [Lipopolysaccharides results in increased secretion of TNF protein] (PMID 21988173)
